A drug

## Properties
Formula: C27H22F3N7O3
Exact mass: 549.1736
Mol weight: 549.50

## Efficacy
Antiviral, RSV nucleoprotein inhibitor

## Targets
RSV nucleoprotein

Name of this drug: Zelicapavir (USAN/INN)
KEGG drug D12958

## Classification
Antimicrobials > Antivirals > Entry, fusion or uncoating inhibitor > RSV nucleoprotein inhibitor

## Cross-references
CAS: 2070852-76-3
PubChem: 503268978
